Mannosidases alpha class 1
Organism: Homo sapiens
Source: HGNC, mainclass

Members (7):
- EDEM1, EDEM2, EDEM3, MAN1A1, MAN1A2, MAN1B1, MAN1C1